BC005624: innate immunity interactions
Curated in InnateDB. Organism: Mus musculus.

Complex of 291 interactors (physical association; G3bp1 rna, Mug1 rna, Sepsecs rna, Kif24 rna, Rtn3 rna, Tmem210 rna, Bpifb5 rna, Bcas1 rna, Mamld1 rna, 4933411K16Rik rna, Mfge8 rna, Tead3 rna, Cope rna, P4htm rna, Dnttip1 rna, Rab11fip2 rna, Dnajc10 rna, Src rna, Fbxo28 rna, Fstl4 rna, Mrpl15 rna, Zc3h10 rna, Mob3b rna, Mt4 rna, Bdkrb1 rna, Hmox1 rna, 6030452D12Rik rna, Ubr3 rna, Ikbke rna, Ctnna1 rna, Dcaf7 rna, Kndc1 rna, Camk1g rna, Dcaf5 rna, Hira rna, Ranbp2 rna, Kpnb1 rna, Mink1 rna, BC025446 rna, 1700019G17Rik rna, Ddx17 rna, Taar9 rna, Pgf rna, Mapk8ip2 rna, Rps2 rna, Slc25a4 rna, Chid1 rna, Slc25a1 rna, Pycrl rna, Tmprss3 rna, Gm6460 rna, Draxin rna, Tnxb rna, Fus rna, Rangap1 rna, Stk17b rna, Gtpbp6 rna, Fgfr4 rna, Miox rna, 2310061C15Rik rna, Tnrc6c rna, Nlrc5 rna, Epn1 rna, Dlst rna, Neu1 rna, Asb13 rna, Rere rna, Luc7l2 rna, Srsf1 rna, Ccnc rna, Ebf4 rna, Chd4 rna, Mknk2 rna, Hadh rna, Scarf2 rna, 2310036O22Rik rna, Acsf2 rna, Cxcr4 rna, Ddi2 rna, Mtch2 rna, Zfp692 rna, Ifngr2 rna, March6 rna, Rundc3a rna, Snhg3 rna, Kpna2 rna, Sox15 rna, BC005537 rna, Hdac10 rna, Pcsk7 rna, Npm3 rna, Pfkl rna, Gabarap rna, Serpina10 rna, Ddx51 rna, Sdk2 rna, Csnk1g2 rna, Pi4ka rna, Rnf115 rna, Sumo3 rna, Gnpat rna, Masp2 rna, Tbrg4 rna, Vamp2 rna, Sdf2l1 rna, Alg9 rna, Cth rna, Parvg rna, Tssk5 rna, Sh3rf1 rna, Zranb2 rna, Sec24c rna, Recql5 rna, Psmd6 rna, Parl rna, Rsl24d1 rna, Rnf5 rna, Mdn1 rna, Rab4b rna, Rexo1 rna, Thumpd3 rna, Atp13a2 rna, Pou2af1 rna, Timm23 rna, Chd3 rna, Tmbim6 rna, Ifrd2 rna, Srsf5 rna, Gnas rna, Smg5 rna, Hnrnpab rna, Mal rna, Pex19 rna, Srpr rna, Rnf4 rna, Olfr1163 rna, Traf2 rna, Bap1 rna, Aspa rna, Shisa5 rna, Acaca rna, Ddx50 rna, Olfr684 rna, Rbx1 rna, Coq6 rna, Dtnb rna, Eif4g1 rna, Morc2a rna, Opn5 rna, Anapc2 rna, Lrrc33 rna, Rabggtb rna, Pdia6 rna, Tcf3 rna, Glt8d1 rna, Wdr61 rna, Inhbb rna, Adnp2 rna, Ilf3 rna, Ubp1 rna, Ranbp3 rna, R3hdm1 rna, Mcm7 rna, Xrn2 rna, Hiat1 rna, Mcm4 rna, Pa2g4 rna, P2rx4 rna, Dand5 rna, Slc29a1 rna, Elovl1 rna, Ccna2 rna, Rbm38 rna, Dtymk rna, Appbp2 rna, ORF61 rna, Mef2d rna, Mkrn1 rna, Tkt rna, Ddx49 rna, Dgkz rna, Amy1 rna, Nat10 rna, Ankzf1 rna, Cabin1 rna, Ptp4a2 rna, Lactb2 rna, Pml rna, Imp3 rna, Polr2d rna, Bst2 rna, Emd rna, 2010204K13Rik rna, D4Wsu53e rna, Lrrc71 rna, Rcl1 rna, Arhgap23 rna, Ahcy rna, Bhlhe40 rna, Cyb5r1 rna, Bag3 rna, Ivns1abp rna, Lphn1 rna, Ak2 rna, Spcs3 rna, Tug1 rna, Nedd8 rna, B4galt1 rna, Pitpnm2 rna, 2410001C21Rik rna, Actc1 rna, Rasal1 rna, Rnf123 rna, TDPOZ1 rna, 1300001I01Rik rna, Xrcc6bp1 rna, Rer1 rna, Cyb5b rna, Pcnp rna, Stmn1 rna, Nup62 rna, Gna11 rna, Ncapd2 rna, Dpp7 rna, Vipas39 rna, Arfgap1 rna, Cd72 rna, Mll2 rna, Klhdc2 rna, Mll3 rna, Rmnd1 rna, 2810008D09Rik rna, Wdr77 rna, Slc35c2 rna, Tlk2 rna, Pdcd6 rna, Irf3 rna, Rgl2 rna, Rrnad1 rna, Clk1 rna, BC005624 rna, Zcchc17 rna, Fermt3 rna, Dync1li1 rna, Ing4 rna, Ace rna, Mettl22 rna, Tef rna, Dnaja3 rna, Pafah1b3 rna, Pdcd11 rna, Atp2a1 rna, Sall1 rna, Ctsa rna, Atg4d rna, Rbm6 rna, Slc25a12 rna, Psmb7 rna, Dctn2 rna, Ino80 rna, Chtop rna, Fbxl3 rna, Bmi1 rna, Csnk1d rna, Arl1 rna, Clcn4-2 rna, Tuba3a rna, Oxct1 rna, Trim25 rna, Tbc1d23 rna, Pnp rna, Mbtd1 rna, Trim11 rna, Akt3 rna, Kif1c rna, Prpsap1 rna, Smap2 rna, Larp1 rna, Olfr456 rna, Supt4h1 rna, Spata2 rna, Uhrf1bp1l rna, Sae1 rna). rna immunoprecipitation, B cell, spleen, PMID 23553835